# adn2 regulon

Organism: Schizosaccharomyces pombe
Source: Gene Ontology annotations (PomBase)

Targets (191):
- SPOM_SPAC1039.02 (SPAC1039.02), phosphoprotein phosphatase: target of RNA polymerase II cis-regulatory region sequence-specific DNA binding, high-throughput direct assay, PMID 40015273
- pma1 (SPAC1071.10c), P3-type proton ATPase Pma1: target of RNA polymerase II cis-regulatory region sequence-specific DNA binding, high-throughput direct assay, PMID 40015273
- sir1 (SPAC10F6.01c), sulfite reductase beta subunit Sir1: target of RNA polymerase II cis-regulatory region sequence-specific DNA binding, high-throughput direct assay, PMID 40015273
- igo1 (SPAC10F6.16), serine/threonine protein phosphatase inhibitor Igo1: target of RNA polymerase II cis-regulatory region sequence-specific DNA binding, high-throughput direct assay, PMID 40015273
- ppk1 (SPAC110.01), serine/threonine protein kinase Ppk1: target of RNA polymerase II cis-regulatory region sequence-specific DNA binding, high-throughput direct assay, PMID 40015273
- SPOM_SPAC110.06 (SPAC110.06), uncharacterized protein: target of RNA polymerase II cis-regulatory region sequence-specific DNA binding, high-throughput direct assay, PMID 40015273
- sfp1 (SPAC16.05c), transcription factor Sfp1: target of RNA polymerase II cis-regulatory region sequence-specific DNA binding, high-throughput direct assay, PMID 40015273
- SPOM_SPAC16A10.01 (SPAC16A10.01), uncharacterized protein: target of RNA polymerase II cis-regulatory region sequence-specific DNA binding, high-throughput direct assay, PMID 40015273
- SPOM_SPAC17A2.10C (SPAC17A2.10c), uncharacterized protein: target of RNA polymerase II cis-regulatory region sequence-specific DNA binding, high-throughput direct assay, PMID 40015273
- SPOM_SPAC17A2.11 (SPAC17A2.11), uncharacterized protein: target of RNA polymerase II cis-regulatory region sequence-specific DNA binding, high-throughput direct assay, PMID 40015273
- rrp1 (SPAC17A2.12), ATP-dependent DNA helicase: target of RNA polymerase II cis-regulatory region sequence-specific DNA binding, high-throughput direct assay, PMID 40015273
- pex7 (SPAC17D4.01), peroxin-7: target of RNA polymerase II cis-regulatory region sequence-specific DNA binding, high-throughput direct assay, PMID 40015273
- SPOM_SPAC1834.13 (SPAC1834.13), uncharacterized protein: target of RNA polymerase II cis-regulatory region sequence-specific DNA binding, high-throughput direct assay, PMID 40015273
- pyp2 (SPAC19D5.01), protein tyrosine phosphatase Pyp2: target of RNA polymerase II cis-regulatory region sequence-specific DNA binding, high-throughput direct assay, PMID 40015273
- plb1 (SPAC1A6.04c), lysophospholipase 1: target of RNA polymerase II cis-regulatory region sequence-specific DNA binding, high-throughput direct assay, PMID 40015273
- SPOM_SPAC1A6.11 (SPAC1A6.11), uncharacterized protein: target of RNA polymerase II cis-regulatory region sequence-specific DNA binding, high-throughput direct assay, PMID 40015273
- pdc101 (SPAC1F8.07c), pyruvate decarboxylase: target of RNA polymerase II cis-regulatory region sequence-specific DNA binding, high-throughput direct assay, PMID 40015273
- SPOM_SPAC1F8.08 (SPAC1F8.08), uncharacterized protein: target of RNA polymerase II cis-regulatory region sequence-specific DNA binding, high-throughput direct assay, PMID 40015273
- SPOM_SPAC22F8.03C (SPAC22F8.03c), uncharacterized protein: target of RNA polymerase II cis-regulatory region sequence-specific DNA binding, high-throughput direct assay, PMID 40015273
- ddr48 (SPAC23H3.15c), protein Ddr48: target of RNA polymerase II cis-regulatory region sequence-specific DNA binding, high-throughput direct assay, PMID 40015273
- SPOM_SPAC24H6.13 (SPAC24H6.13), Ca(2+) transporter: target of RNA polymerase II cis-regulatory region sequence-specific DNA binding, high-throughput direct assay, PMID 40015273
- SPOM_SPAC25B8.12C (SPAC25B8.12c), nucleotide-sugar phosphatase: target of RNA polymerase II cis-regulatory region sequence-specific DNA binding, high-throughput direct assay, PMID 40015273
- SPOM_SPAC26F1.11 (SPAC26F1.11), uncharacterized protein: target of RNA polymerase II cis-regulatory region sequence-specific DNA binding, high-throughput direct assay, PMID 40015273
- SPOM_SPAC26H5.09C (SPAC26H5.09c), gfo/idh/mocA family oxidoreductase: target of RNA polymerase II cis-regulatory region sequence-specific DNA binding, high-throughput direct assay, PMID 40015273
- SPOM_SPAC27D7.11C (SPAC27D7.11c), But2 family protein: target of RNA polymerase II cis-regulatory region sequence-specific DNA binding, high-throughput direct assay, PMID 40015273
- SPOM_SPAC27E2.11C (SPAC27E2.11c), Schizosaccharomyces specific protein: target of RNA polymerase II cis-regulatory region sequence-specific DNA binding, high-throughput direct assay, PMID 40015273
- cbm1 (SPAC2E1P3.05c), cellulose-binding domain-containing protein: target of RNA polymerase II cis-regulatory region sequence-specific DNA binding, high-throughput direct assay, PMID 40015273
- SPOM_SPAC2F3.07C (SPAC2F3.07c), uncharacterized protein: target of RNA polymerase II cis-regulatory region sequence-specific DNA binding, high-throughput direct assay, PMID 40015273
- sut1 (SPAC2F3.08), plasma membrane sucrose/maltose:proton symporter Sut1: target of RNA polymerase II cis-regulatory region sequence-specific DNA binding, high-throughput direct assay, PMID 40015273
- hem1 (SPAC2F3.09), 5-aminolevulinate synthase: target of RNA polymerase II cis-regulatory region sequence-specific DNA binding, high-throughput direct assay, PMID 40015273
- eta2 (SPAC31G5.10), RNA polymerase I termination factor, Myb family Eta2: target of RNA polymerase II cis-regulatory region sequence-specific DNA binding, high-throughput direct assay, PMID 40015273
- dbl4 (SPAC328.02), ubiquitin-protein ligase: target of RNA polymerase II cis-regulatory region sequence-specific DNA binding, high-throughput direct assay, PMID 40015273
- tps1 (SPAC328.03), alpha,alpha-trehalose-phosphate synthase (UDP-forming): target of RNA polymerase II cis-regulatory region sequence-specific DNA binding, high-throughput direct assay, PMID 40015273
- rds1 (SPAC343.12), protein rds1: target of RNA polymerase II cis-regulatory region sequence-specific DNA binding, high-throughput direct assay, PMID 40015273
- SPOM_SPAC343.20 (SPAC343.20), uncharacterized protein: target of RNA polymerase II cis-regulatory region sequence-specific DNA binding, high-throughput direct assay, PMID 40015273
- SPOM_SPAC343.21 (SPAC343.21), uncharacterized protein: target of RNA polymerase II cis-regulatory region sequence-specific DNA binding, high-throughput direct assay, PMID 40015273
- nde1 (SPAC3A11.07), NADH dehydrogenase: target of RNA polymerase II cis-regulatory region sequence-specific DNA binding, high-throughput direct assay, PMID 40015273
- hsr1 (SPAC3H1.11), DNA-binding transcription factor Hsr1: target of RNA polymerase II cis-regulatory region sequence-specific DNA binding, high-throughput direct assay, PMID 40015273
- hxk2 (SPAC4F8.07c), hexokinase 2: target of RNA polymerase II cis-regulatory region sequence-specific DNA binding, high-throughput direct assay, PMID 40015273
- mug114 (SPAC4F8.08), protein mug114: target of RNA polymerase II cis-regulatory region sequence-specific DNA binding, high-throughput direct assay, PMID 40015273
- puf5 (SPAC4G8.03c), pumilio family RNA-binding protein Puf5: target of RNA polymerase II cis-regulatory region sequence-specific DNA binding, high-throughput direct assay, PMID 40015273
- mug115 (SPAC56F8.14c), protein mug115: target of RNA polymerase II cis-regulatory region sequence-specific DNA binding, high-throughput direct assay, PMID 40015273
- SPOM_SPAC56F8.15 (SPAC56F8.15), uncharacterized protein: target of RNA polymerase II cis-regulatory region sequence-specific DNA binding, high-throughput direct assay, PMID 40015273
- mug116 (SPAC5D6.10c), protein mug116: target of RNA polymerase II cis-regulatory region sequence-specific DNA binding, high-throughput direct assay, PMID 40015273
- acp2 (SPAC631.01c), F-actin-capping protein beta subunit acp2: target of RNA polymerase II cis-regulatory region sequence-specific DNA binding, high-throughput direct assay, PMID 40015273
- bdf2 (SPAC631.02), bromodomain-containing protein: target of RNA polymerase II cis-regulatory region sequence-specific DNA binding, high-throughput direct assay, PMID 40015273
- SPOM_SPAC806.11 (SPAC806.11), uncharacterized protein: target of RNA polymerase II cis-regulatory region sequence-specific DNA binding, high-throughput direct assay, PMID 40015273
- inv2 (SPAC8E11.01c), beta-fructofuranosidase: target of RNA polymerase II cis-regulatory region sequence-specific DNA binding, high-throughput direct assay, PMID 40015273
- rad24 (SPAC8E11.02c), 14-3-3 protein Rad24: target of RNA polymerase II cis-regulatory region sequence-specific DNA binding, high-throughput direct assay, PMID 40015273
- pvg1 (SPAC8F11.10c), Golgi pyruvyl transferase Pvg1: target of RNA polymerase II cis-regulatory region sequence-specific DNA binding, high-throughput direct assay, PMID 40015273
- SPOM_SPAC9E9.01 (SPAC9E9.01), uncharacterized protein: target of RNA polymerase II cis-regulatory region sequence-specific DNA binding, high-throughput direct assay, PMID 40015273
- atd1 (SPAC9E9.09c), aldehyde dehydrogenase: target of RNA polymerase II cis-regulatory region sequence-specific DNA binding, high-throughput direct assay, PMID 40015273
- SPOM_SPACUNK4.15 (SPACUNK4.15), 2',3'-cyclic-nucleotide 3'-phosphodiesterase: target of RNA polymerase II cis-regulatory region sequence-specific DNA binding, high-throughput direct assay, PMID 40015273
- tps3 (SPACUNK4.16c), alpha,alpha-trehalose-phosphate synthase: target of RNA polymerase II cis-regulatory region sequence-specific DNA binding, high-throughput direct assay, PMID 40015273
- mug153 (SPACUNK4.19), protein mug153: target of RNA polymerase II cis-regulatory region sequence-specific DNA binding, high-throughput direct assay, PMID 40015273
- pfl2 (SPAPB15E9.01c), protein Pfl2: target of RNA polymerase II cis-regulatory region sequence-specific DNA binding, high-throughput direct assay, PMID 40015273
- SPOM_SPAPB15E9.06 (SPAPB15E9.06), uncharacterized protein: target of RNA polymerase II cis-regulatory region sequence-specific DNA binding, high-throughput direct assay, PMID 40015273
- rpn502 (SPAPB8E5.02c), 19S proteasome regulatory subunit Rpn502: target of RNA polymerase II cis-regulatory region sequence-specific DNA binding, high-throughput direct assay, PMID 40015273
- mae1 (SPAPB8E5.03), plasma membrane malate/succinate:proton symporter Mae1: target of RNA polymerase II cis-regulatory region sequence-specific DNA binding, high-throughput direct assay, PMID 40015273
- pgk1 (SPBC14F5.04c), phosphoglycerate kinase Pgk1: target of RNA polymerase II cis-regulatory region sequence-specific DNA binding, high-throughput direct assay, PMID 40015273
- gsf1 (SPBC15D4.02), protein gsf1: target of RNA polymerase II cis-regulatory region sequence-specific DNA binding, high-throughput direct assay, PMID 40015273
- ght4 (SPBC1683.08), hexose transporter Ght4: target of RNA polymerase II cis-regulatory region sequence-specific DNA binding, high-throughput direct assay, PMID 40015273
- fhn1 (SPBC1685.13), eisosome assembly protein Fhn1: target of RNA polymerase II cis-regulatory region sequence-specific DNA binding, high-throughput direct assay, PMID 40015273
- SPOM_SPBC1685.17 (SPBC1685.17), uncharacterized protein: target of RNA polymerase II cis-regulatory region sequence-specific DNA binding, high-throughput direct assay, PMID 40015273
- zrt1 (SPBC16D10.06), high-affinity Zn(2+) transporter Zrt1: target of RNA polymerase II cis-regulatory region sequence-specific DNA binding, high-throughput direct assay, PMID 40015273
- pfk1 (SPBC16H5.02), 6-phosphofructokinase: target of RNA polymerase II cis-regulatory region sequence-specific DNA binding, high-throughput direct assay, PMID 40015273
- eno101 (SPBC1815.01), enolase: target of RNA polymerase II cis-regulatory region sequence-specific DNA binding, high-throughput direct assay, PMID 40015273
- cnp3 (SPBC1861.01c), centromere protein: target of RNA polymerase II cis-regulatory region sequence-specific DNA binding, high-throughput direct assay, PMID 40015273
- abp2 (SPBC1861.02), ARS-binding protein Abp2: target of RNA polymerase II cis-regulatory region sequence-specific DNA binding, high-throughput direct assay, PMID 40015273
- mug124 (SPBC19C2.06c), protein mug124: target of RNA polymerase II cis-regulatory region sequence-specific DNA binding, high-throughput direct assay, PMID 40015273
- fba1 (SPBC19C2.07), fructose-bisphosphate aldolase Fba1: target of RNA polymerase II cis-regulatory region sequence-specific DNA binding, high-throughput direct assay, PMID 40015273
- prp38 (SPBC19C2.08), U4/U5/U6 small nuclear ribonucleoprotein complex subunit PRP38: target of RNA polymerase II cis-regulatory region sequence-specific DNA binding, high-throughput direct assay, PMID 40015273
- SPOM_SPBC19C7.04C (SPBC19C7.04c), uncharacterized protein: target of RNA polymerase II cis-regulatory region sequence-specific DNA binding, high-throughput direct assay, PMID 40015273
- atf1 (SPBC29B5.01), Atf-CREB family transcription factor Atf1: target of RNA polymerase II cis-regulatory region sequence-specific DNA binding, high-throughput direct assay, PMID 40015273
- hmt2 (SPBC2G5.06c), sulfide-quinone oxidoreductase: target of RNA polymerase II cis-regulatory region sequence-specific DNA binding, high-throughput direct assay, PMID 40015273
- SPOM_SPBC31A8.02 (SPBC31A8.02), pseudo: target of RNA polymerase II cis-regulatory region sequence-specific DNA binding, high-throughput direct assay, PMID 40015273
- tdh1 (SPBC32F12.11), glyceraldehyde-3-phosphate dehydrogenase Tdh1: target of RNA polymerase II cis-regulatory region sequence-specific DNA binding, high-throughput direct assay, PMID 40015273
- nep2 (SPBC32H8.02c), NEDD8 protease Nep2: target of RNA polymerase II cis-regulatory region sequence-specific DNA binding, high-throughput direct assay, PMID 40015273
- SPOM_SPBC32H8.15 (SPBC32H8.15), uncharacterized protein: target of RNA polymerase II cis-regulatory region sequence-specific DNA binding, high-throughput direct assay, PMID 40015273
- SPOM_SPBC36.02C (SPBC36.02c), spermidine family transporter: target of RNA polymerase II cis-regulatory region sequence-specific DNA binding, high-throughput direct assay, PMID 40015273
- mfs3 (SPBC36.03c), spermidine family transporter: target of RNA polymerase II cis-regulatory region sequence-specific DNA binding, high-throughput direct assay, PMID 40015273
- but2 (SPBC3D6.02), But2 family protein But2: target of RNA polymerase II cis-regulatory region sequence-specific DNA binding, high-throughput direct assay, PMID 40015273
- SPOM_SPBC3H7.05C (SPBC3H7.05c), uncharacterized protein: target of RNA polymerase II cis-regulatory region sequence-specific DNA binding, high-throughput direct assay, PMID 40015273
- usp102 (SPBC4B4.07c), U1 snRNP-associated protein Usp102: target of RNA polymerase II cis-regulatory region sequence-specific DNA binding, high-throughput direct assay, PMID 40015273
- ght2 (SPBC4B4.08), plasma membrane glucose/fructose:proton symporter Ght2: target of RNA polymerase II cis-regulatory region sequence-specific DNA binding, high-throughput direct assay, PMID 40015273
- SPOM_SPBC530.11C (SPBC530.11c), transcription factor: target of RNA polymerase II cis-regulatory region sequence-specific DNA binding, high-throughput direct assay, PMID 40015273
- SPOM_SPBPB21E7.08 (SPBPB21E7.08), pseudo: target of RNA polymerase II cis-regulatory region sequence-specific DNA binding, high-throughput direct assay, PMID 40015273
- SPOM_SPBTRNAGLU.05 (SPBTRNAGLU.05), tRNA-Glu: target of RNA polymerase II cis-regulatory region sequence-specific DNA binding, high-throughput direct assay, PMID 40015273
- oca2 (SPCC1020.10), serine/threonine protein kinase Oca2: target of RNA polymerase II cis-regulatory region sequence-specific DNA binding, high-throughput direct assay, PMID 40015273
- meu10 (SPCC1223.12c), GPI-anchored protein Meu10: target of RNA polymerase II cis-regulatory region sequence-specific DNA binding, high-throughput direct assay, PMID 40015273
- cbf12 (SPCC1223.13), DNA-binding transcription factor, CBF1/Su(H)/LAG-1 family Cbf12: target of RNA polymerase II cis-regulatory region sequence-specific DNA binding, high-throughput direct assay, PMID 40015273
- SPOM_SPCC1235.01 (SPCC1235.01), uncharacterized protein: target of RNA polymerase II cis-regulatory region sequence-specific DNA binding, high-throughput direct assay, PMID 40015273
- wtf11 (SPCC1281.08), wtf element Wtf11: target of RNA polymerase II cis-regulatory region sequence-specific DNA binding, high-throughput direct assay, PMID 40015273
- mug150 (SPCC1322.07c), protein mug150: target of RNA polymerase II cis-regulatory region sequence-specific DNA binding, high-throughput direct assay, PMID 40015273
- srk1 (SPCC1322.08), MAPK-activated protein kinase Srk1: target of RNA polymerase II cis-regulatory region sequence-specific DNA binding, high-throughput direct assay, PMID 40015273
- sap1 (SPCC1672.02c), switch-activating protein Sap1: target of RNA polymerase II cis-regulatory region sequence-specific DNA binding, high-throughput direct assay, PMID 40015273
- ssa2 (SPCC1739.13), heat shock protein Ssa2: target of RNA polymerase II cis-regulatory region sequence-specific DNA binding, high-throughput direct assay, PMID 40015273
- bfr1 (SPCC18B5.01c), plasma membrane brefeldin A efflux transporter Bfr1: target of RNA polymerase II cis-regulatory region sequence-specific DNA binding, high-throughput direct assay, PMID 40015273
- SPOM_SPCC417.15 (SPCC417.15), uncharacterized protein: target of RNA polymerase II cis-regulatory region sequence-specific DNA binding, high-throughput direct assay, PMID 40015273
- SPOM_SPCC417.16 (SPCC417.16), NADH:ubiquinone reductase complex subunit: target of RNA polymerase II cis-regulatory region sequence-specific DNA binding, high-throughput direct assay, PMID 40015273
- SPOM_SPCC584.16C (SPCC584.16c), uncharacterized protein: target of RNA polymerase II cis-regulatory region sequence-specific DNA binding, high-throughput direct assay, PMID 40015273
- duc1 (SPCC594.01), protein duc1: target of RNA polymerase II cis-regulatory region sequence-specific DNA binding, high-throughput direct assay, PMID 40015273
- SPOM_SPCC594.02C (SPCC594.02c), uncharacterized protein: target of RNA polymerase II cis-regulatory region sequence-specific DNA binding, high-throughput direct assay, PMID 40015273
- SPOM_SPCC594.03 (SPCC594.03), uncharacterized protein: target of RNA polymerase II cis-regulatory region sequence-specific DNA binding, high-throughput direct assay, PMID 40015273
- SPOM_SPCC63.13 (SPCC63.13), DNAJ (Hsp40) chaperone family protein: target of RNA polymerase II cis-regulatory region sequence-specific DNA binding, high-throughput direct assay, PMID 40015273
- eis1 (SPCC63.14), eisosome assembly protein Eis1: target of RNA polymerase II cis-regulatory region sequence-specific DNA binding, high-throughput direct assay, PMID 40015273
- SPOM_SPCC757.11C (SPCC757.11c), transporter: target of RNA polymerase II cis-regulatory region sequence-specific DNA binding, high-throughput direct assay, PMID 40015273
- SPOM_SPCC794.04C (SPCC794.04c), transporter: target of RNA polymerase II cis-regulatory region sequence-specific DNA binding, high-throughput direct assay, PMID 40015273
- SPOM_SPCC794.16 (SPCC794.16), uncharacterized protein: target of RNA polymerase II cis-regulatory region sequence-specific DNA binding, high-throughput direct assay, PMID 40015273
- SPOM_SPCTRNAHIS.03 (SPCTRNAHIS.03), tRNA-His: target of RNA polymerase II cis-regulatory region sequence-specific DNA binding, high-throughput direct assay, PMID 40015273
- prl3 (SPNCRNA.03), ncRNA: target of RNA polymerase II cis-regulatory region sequence-specific DNA binding, high-throughput direct assay, PMID 40015273
- SPOM_SPNCRNA.100 (SPNCRNA.100), ncRNA: target of RNA polymerase II cis-regulatory region sequence-specific DNA binding, high-throughput direct assay, PMID 40015273
- SPOM_SPNCRNA.1035 (SPNCRNA.1035), ncRNA: target of RNA polymerase II cis-regulatory region sequence-specific DNA binding, high-throughput direct assay, PMID 40015273
- SPOM_SPNCRNA.1054 (SPNCRNA.1054), ncRNA: target of RNA polymerase II cis-regulatory region sequence-specific DNA binding, high-throughput direct assay, PMID 40015273
- SPOM_SPNCRNA.1058 (SPNCRNA.1058), ncRNA: target of RNA polymerase II cis-regulatory region sequence-specific DNA binding, high-throughput direct assay, PMID 40015273
- SPOM_SPNCRNA.1116 (SPNCRNA.1116), ncRNA: target of RNA polymerase II cis-regulatory region sequence-specific DNA binding, high-throughput direct assay, PMID 40015273
- SPOM_SPNCRNA.1133 (SPNCRNA.1133), ncRNA: target of RNA polymerase II cis-regulatory region sequence-specific DNA binding, high-throughput direct assay, PMID 40015273
- SPOM_SPNCRNA.1156 (SPNCRNA.1156), ncRNA: target of RNA polymerase II cis-regulatory region sequence-specific DNA binding, high-throughput direct assay, PMID 40015273
- SPOM_SPNCRNA.1157 (SPNCRNA.1157), ncRNA: target of RNA polymerase II cis-regulatory region sequence-specific DNA binding, high-throughput direct assay, PMID 40015273
- SPOM_SPNCRNA.1165 (SPNCRNA.1165), ncRNA: target of RNA polymerase II cis-regulatory region sequence-specific DNA binding, high-throughput direct assay, PMID 40015273
- SPOM_SPNCRNA.1202 (SPNCRNA.1202), ncRNA: target of RNA polymerase II cis-regulatory region sequence-specific DNA binding, high-throughput direct assay, PMID 40015273
- SPOM_SPNCRNA.1218 (SPNCRNA.1218), ncRNA: target of RNA polymerase II cis-regulatory region sequence-specific DNA binding, high-throughput direct assay, PMID 40015273
- SPOM_SPNCRNA.1237 (SPNCRNA.1237), ncRNA: target of RNA polymerase II cis-regulatory region sequence-specific DNA binding, high-throughput direct assay, PMID 40015273
- SPOM_SPNCRNA.1238 (SPNCRNA.1238), ncRNA: target of RNA polymerase II cis-regulatory region sequence-specific DNA binding, high-throughput direct assay, PMID 40015273
- SPOM_SPNCRNA.1305 (SPNCRNA.1305), ncRNA: target of RNA polymerase II cis-regulatory region sequence-specific DNA binding, high-throughput direct assay, PMID 40015273
- tos2 (SPNCRNA.131), ncRNA: target of RNA polymerase II cis-regulatory region sequence-specific DNA binding, high-throughput direct assay, PMID 40015273
- SPOM_SPNCRNA.1318 (SPNCRNA.1318), ncRNA: target of RNA polymerase II cis-regulatory region sequence-specific DNA binding, high-throughput direct assay, PMID 40015273
- nam2 (SPNCRNA.1366), ncRNA: target of RNA polymerase II cis-regulatory region sequence-specific DNA binding, high-throughput direct assay, PMID 40015273
- SPOM_SPNCRNA.1367 (SPNCRNA.1367), ncRNA: target of RNA polymerase II cis-regulatory region sequence-specific DNA binding, high-throughput direct assay, PMID 40015273
- SPOM_SPNCRNA.1389 (SPNCRNA.1389), ncRNA: target of RNA polymerase II cis-regulatory region sequence-specific DNA binding, high-throughput direct assay, PMID 40015273
- SPOM_SPNCRNA.1390 (SPNCRNA.1390), ncRNA: target of RNA polymerase II cis-regulatory region sequence-specific DNA binding, high-throughput direct assay, PMID 40015273
- SPOM_SPNCRNA.1391 (SPNCRNA.1391), ncRNA: target of RNA polymerase II cis-regulatory region sequence-specific DNA binding, high-throughput direct assay, PMID 40015273
- SPOM_SPNCRNA.1425 (SPNCRNA.1425), ncRNA: target of RNA polymerase II cis-regulatory region sequence-specific DNA binding, high-throughput direct assay, PMID 40015273
- SPOM_SPNCRNA.1441 (SPNCRNA.1441), ncRNA: target of RNA polymerase II cis-regulatory region sequence-specific DNA binding, high-throughput direct assay, PMID 40015273
- SPOM_SPNCRNA.1443 (SPNCRNA.1443), ncRNA: target of RNA polymerase II cis-regulatory region sequence-specific DNA binding, high-throughput direct assay, PMID 40015273
- SPOM_SPNCRNA.1453 (SPNCRNA.1453), ncRNA: target of RNA polymerase II cis-regulatory region sequence-specific DNA binding, high-throughput direct assay, PMID 40015273
- SPOM_SPNCRNA.1460 (SPNCRNA.1460), ncRNA: target of RNA polymerase II cis-regulatory region sequence-specific DNA binding, high-throughput direct assay, PMID 40015273
- SPOM_SPNCRNA.1471 (SPNCRNA.1471), ncRNA: target of RNA polymerase II cis-regulatory region sequence-specific DNA binding, high-throughput direct assay, PMID 40015273
- SPOM_SPNCRNA.1501 (SPNCRNA.1501), ncRNA: target of RNA polymerase II cis-regulatory region sequence-specific DNA binding, high-throughput direct assay, PMID 40015273
- SPOM_SPNCRNA.1553 (SPNCRNA.1553), ncRNA: target of RNA polymerase II cis-regulatory region sequence-specific DNA binding, high-throughput direct assay, PMID 40015273
- SPOM_SPNCRNA.1554 (SPNCRNA.1554), ncRNA: target of RNA polymerase II cis-regulatory region sequence-specific DNA binding, high-throughput direct assay, PMID 40015273
- SPOM_SPNCRNA.1571 (SPNCRNA.1571), ncRNA: target of RNA polymerase II cis-regulatory region sequence-specific DNA binding, high-throughput direct assay, PMID 40015273
- SPOM_SPNCRNA.1572 (SPNCRNA.1572), ncRNA: target of RNA polymerase II cis-regulatory region sequence-specific DNA binding, high-throughput direct assay, PMID 40015273
- SPOM_SPNCRNA.1622 (SPNCRNA.1622), ncRNA: target of RNA polymerase II cis-regulatory region sequence-specific DNA binding, high-throughput direct assay, PMID 40015273
- SPOM_SPNCRNA.1645 (SPNCRNA.1645), ncRNA: target of RNA polymerase II cis-regulatory region sequence-specific DNA binding, high-throughput direct assay, PMID 40015273
- SPOM_SPNCRNA.1672 (SPNCRNA.1672), ncRNA: target of RNA polymerase II cis-regulatory region sequence-specific DNA binding, high-throughput direct assay, PMID 40015273
- SPOM_SPNCRNA.1673 (SPNCRNA.1673), ncRNA: target of RNA polymerase II cis-regulatory region sequence-specific DNA binding, high-throughput direct assay, PMID 40015273
- SPOM_SPNCRNA.1674 (SPNCRNA.1674), ncRNA: target of RNA polymerase II cis-regulatory region sequence-specific DNA binding, high-throughput direct assay, PMID 40015273
- SPOM_SPNCRNA.200 (SPNCRNA.200), ncRNA: target of RNA polymerase II cis-regulatory region sequence-specific DNA binding, high-throughput direct assay, PMID 40015273
- SPOM_SPNCRNA.213 (SPNCRNA.213), ncRNA: target of RNA polymerase II cis-regulatory region sequence-specific DNA binding, high-throughput direct assay, PMID 40015273
- SPOM_SPNCRNA.253 (SPNCRNA.253), ncRNA: target of RNA polymerase II cis-regulatory region sequence-specific DNA binding, high-throughput direct assay, PMID 40015273
- prl26 (SPNCRNA.26), ncRNA: target of RNA polymerase II cis-regulatory region sequence-specific DNA binding, high-throughput direct assay, PMID 40015273
- SPOM_SPNCRNA.298 (SPNCRNA.298), ncRNA: target of RNA polymerase II cis-regulatory region sequence-specific DNA binding, high-throughput direct assay, PMID 40015273
- prl32 (SPNCRNA.32), ncRNA: target of RNA polymerase II cis-regulatory region sequence-specific DNA binding, high-throughput direct assay, PMID 40015273
- SPOM_SPNCRNA.466 (SPNCRNA.466), ncRNA: target of RNA polymerase II cis-regulatory region sequence-specific DNA binding, high-throughput direct assay, PMID 40015273
- SPOM_SPNCRNA.472 (SPNCRNA.472), ncRNA: target of RNA polymerase II cis-regulatory region sequence-specific DNA binding, high-throughput direct assay, PMID 40015273
- SPOM_SPNCRNA.529 (SPNCRNA.529), ncRNA: target of RNA polymerase II cis-regulatory region sequence-specific DNA binding, high-throughput direct assay, PMID 40015273
- prl53 (SPNCRNA.53), ncRNA: target of RNA polymerase II cis-regulatory region sequence-specific DNA binding, high-throughput direct assay, PMID 40015273
- SPNCRNA.5824: target of RNA polymerase II cis-regulatory region sequence-specific DNA binding, high-throughput direct assay, PMID 40015273
- SPOM_SPNCRNA.625 (SPNCRNA.625), ncRNA: target of RNA polymerase II cis-regulatory region sequence-specific DNA binding, high-throughput direct assay, PMID 40015273
- SPOM_SPNCRNA.626 (SPNCRNA.626), ncRNA: target of RNA polymerase II cis-regulatory region sequence-specific DNA binding, high-throughput direct assay, PMID 40015273
- SPOM_SPNCRNA.627 (SPNCRNA.627), ncRNA: target of RNA polymerase II cis-regulatory region sequence-specific DNA binding, high-throughput direct assay, PMID 40015273
- SPOM_SPNCRNA.628 (SPNCRNA.628), ncRNA: target of RNA polymerase II cis-regulatory region sequence-specific DNA binding, high-throughput direct assay, PMID 40015273
- SPOM_SPNCRNA.651 (SPNCRNA.651), ncRNA: target of RNA polymerase II cis-regulatory region sequence-specific DNA binding, high-throughput direct assay, PMID 40015273
- SPOM_SPNCRNA.679 (SPNCRNA.679), ncRNA: target of RNA polymerase II cis-regulatory region sequence-specific DNA binding, high-throughput direct assay, PMID 40015273
- tos1 (SPNCRNA.69), ncRNA: target of RNA polymerase II cis-regulatory region sequence-specific DNA binding, high-throughput direct assay, PMID 40015273
- SPOM_SPNCRNA.724 (SPNCRNA.724), ncRNA: target of RNA polymerase II cis-regulatory region sequence-specific DNA binding, high-throughput direct assay, PMID 40015273
- SPOM_SPNCRNA.728 (SPNCRNA.728), ncRNA: target of RNA polymerase II cis-regulatory region sequence-specific DNA binding, high-throughput direct assay, PMID 40015273
- SPOM_SPNCRNA.777 (SPNCRNA.777), ncRNA: target of RNA polymerase II cis-regulatory region sequence-specific DNA binding, high-throughput direct assay, PMID 40015273
- SPOM_SPNCRNA.779 (SPNCRNA.779), ncRNA: target of RNA polymerase II cis-regulatory region sequence-specific DNA binding, high-throughput direct assay, PMID 40015273
- SPOM_SPNCRNA.781 (SPNCRNA.781), ncRNA: target of RNA polymerase II cis-regulatory region sequence-specific DNA binding, high-throughput direct assay, PMID 40015273
- SPOM_SPNCRNA.783 (SPNCRNA.783), ncRNA: target of RNA polymerase II cis-regulatory region sequence-specific DNA binding, high-throughput direct assay, PMID 40015273
- SPOM_SPNCRNA.784 (SPNCRNA.784), ncRNA: target of RNA polymerase II cis-regulatory region sequence-specific DNA binding, high-throughput direct assay, PMID 40015273
- SPOM_SPNCRNA.831 (SPNCRNA.831), ncRNA: target of RNA polymerase II cis-regulatory region sequence-specific DNA binding, high-throughput direct assay, PMID 40015273
- SPOM_SPNCRNA.857 (SPNCRNA.857), ncRNA: target of RNA polymerase II cis-regulatory region sequence-specific DNA binding, high-throughput direct assay, PMID 40015273
- SPOM_SPNCRNA.859 (SPNCRNA.859), ncRNA: target of RNA polymerase II cis-regulatory region sequence-specific DNA binding, high-throughput direct assay, PMID 40015273
- SPOM_SPNCRNA.872 (SPNCRNA.872), ncRNA: target of RNA polymerase II cis-regulatory region sequence-specific DNA binding, high-throughput direct assay, PMID 40015273
- SPOM_SPNCRNA.873 (SPNCRNA.873), ncRNA: target of RNA polymerase II cis-regulatory region sequence-specific DNA binding, high-throughput direct assay, PMID 40015273
- SPOM_SPNCRNA.904 (SPNCRNA.904), ncRNA: target of RNA polymerase II cis-regulatory region sequence-specific DNA binding, high-throughput direct assay, PMID 40015273
- SPOM_SPNCRNA.909 (SPNCRNA.909), ncRNA: target of RNA polymerase II cis-regulatory region sequence-specific DNA binding, high-throughput direct assay, PMID 40015273
- SPOM_SPNCRNA.910 (SPNCRNA.910), ncRNA: target of RNA polymerase II cis-regulatory region sequence-specific DNA binding, high-throughput direct assay, PMID 40015273
- SPOM_SPNCRNA.917 (SPNCRNA.917), ncRNA: target of RNA polymerase II cis-regulatory region sequence-specific DNA binding, high-throughput direct assay, PMID 40015273
- SPOM_SPNCRNA.92 (SPNCRNA.92), ncRNA: target of RNA polymerase II cis-regulatory region sequence-specific DNA binding, high-throughput direct assay, PMID 40015273
- SPOM_SPNCRNA.93 (SPNCRNA.93), ncRNA: target of RNA polymerase II cis-regulatory region sequence-specific DNA binding, high-throughput direct assay, PMID 40015273
- SPOM_SPNCRNA.950 (SPNCRNA.950), ncRNA: target of RNA polymerase II cis-regulatory region sequence-specific DNA binding, high-throughput direct assay, PMID 40015273
- SPOM_SPNCRNA.954 (SPNCRNA.954), ncRNA: target of RNA polymerase II cis-regulatory region sequence-specific DNA binding, high-throughput direct assay, PMID 40015273
- SPOM_SPNCRNA.963 (SPNCRNA.963), ncRNA: target of RNA polymerase II cis-regulatory region sequence-specific DNA binding, high-throughput direct assay, PMID 40015273
- SPOM_SPNCRNA.989 (SPNCRNA.989), ncRNA: target of RNA polymerase II cis-regulatory region sequence-specific DNA binding, high-throughput direct assay, PMID 40015273
- SPOM_SPNCRNA.990 (SPNCRNA.990), ncRNA: target of RNA polymerase II cis-regulatory region sequence-specific DNA binding, high-throughput direct assay, PMID 40015273
- SPOM_SPNCRNA.995 (SPNCRNA.995), ncRNA: target of RNA polymerase II cis-regulatory region sequence-specific DNA binding, high-throughput direct assay, PMID 40015273
- SPOM_SPNCRNA.996 (SPNCRNA.996), ncRNA: target of RNA polymerase II cis-regulatory region sequence-specific DNA binding, high-throughput direct assay, PMID 40015273

Regulator gene: SPBC1289.10c, transcription factor
